EC 6.1.1.22: asparagine-tRNA ligase (BRENDA) (part 1 of 2)
Reaction: ATP + L-asparagine + tRNAAsn = AMP + diphosphate + L-asparaginyl-tRNAAsn
Class: Ligases > Forming carbon-oxygen bonds > Ligases forming aminoacyl-tRNA and related compounds
Synonyms: Asparaginyl-tRNA synthetase, Synthetase, asparaginyl-transfer ribonucleate, Asparaginyl-transfer ribonucleate synthetase, Asparaginyl transfer RNA synthetase, Asparaginyl transfer ribonucleic acid synthetase, Asparagyl-transfer RNA synthetase, Asparagine translase, More, Asparagine synthetase A, AsnRS, Asparagine--tRNA ligase, Potentially protective 63 kDa antigen, AS-AR, asparaginyl-transfer RNA synthetase, NARS, class IIb asparaginyl-tRNA synthetases, PYRAB02460, asparagine tRNA synthetase, NARS2, NRS, asparaginyl tRNA synthetase
BRENDA pathways: aspartate and asparagine metabolism
KEGG pathways: Aminoacyl-tRNA biosynthesis
MetaCyc pathways: tRNA charging

Protein:
- Geobacillus stearothermophilus, Bos taurus, Vicia faba, Vicia sativa, Vigna radiata var. radiata, Brugia malayi, Oryctolagus cuniculus, Homo sapiens, Mus musculus, Thermus thermophilus, Plasmodium falciparum, Staphylococcus aureus, no activity in Pseudomonas aeruginosa, Fasciola gigantica [Samuelsson 1978, Walker 1983, Lea 1973, Kron 1995, Davies 1975, Sukuru 2006, Ramirez 2006, Park 2009, Lopes 2010, Crepin 2011, Yu 2011, Polydorides 2011, Filisetti 2013, Kron 2012, Mladenova 2014, Rateb 2015, D 2016, Suzuki 2015, Vijayakumar 2018]
- expressed in Escherichia coli; Thermus thermophilus, Thermus thermophilus HB8 / ATCC 27634 / DSM 579 [Seignovert 1996]
- human nematode parasite; Brugia malayi [Ramirez 2006]
- parasitic nematode; Brugia malayi [Kron 2003]
- temperature-sensitive mutant HO202; Escherichia coli [Yamamoto 1977]
- wild-type and mutant enzymes Y426F and Y426S; Escherichia coli [Anselme 1991]
- wild-type and temperature-sensitive mutant HO202; Escherichia coli [Madern 1992]
- wild-type and temperature-sensitive mutant strain lys65a; Cricetulus griseus [Andrulis 1978]
- asnS (O57980); Pyrococcus horikoshii [Iwasaki 2006]
- asnS (P54263) (purified recombinant enzyme expressed in Escherichia coli); Thermus thermophilus [Berthet-Colominas 1998]
- asnS-like (Q9V228); Pyrococcus abyssi [Blaise 2011]
- NARS1 (O43776); Homo sapiens [Beaulande 1998]
- NARS1 (O43776) (phylogenetic analysis, evolutionary development of the enzyme); Homo sapiens [Shiba 1998]
- NARS2 (Q96I59); Homo sapiens [Vanlander 2015, Simon 2015]
- P10723; Brugia malayi [Kron 2008]

Reaction and mechanism:
- ATP + L-asparagine + tRNAAsn = AMP + diphosphate + L-asparaginyl-tRNAAsn (mechanism of substrate specificity, structure of substrate binding sites); Thermus thermophilus [Berthet-Colominas 1998]
- ATP + L-asparagine + tRNAAsn = AMP + diphosphate + L-asparaginyl-tRNAAsn (substrate binding structure, active site structure, tRNAAsn and amino acid recognition, binding of Asn-AMP induces a conformational change in AsnRS); Pyrococcus horikoshii [Iwasaki 2006]

Natural substrates and products:
- human cytoplasmic aminoacyl-tRNA synthetases, which are autoantigens in idiopathic inflammatory myopathies, activate chemokine receptors on T lymphocytes, monocytes, and immature dendritic cells by recruiting immune cells that could induce innate and adaptive immune responses; Homo sapiens [Ramirez 2006]
- the high level of asparaginyl-tRNA synthetase expression reflects unusual metabolic demands associated with larval maturation; Brugia malayi [Kron 1995]
- the parasite Brugia malayi enzyme, in analogy to the human enzyme, induces human leukocyte chemotaxis and activates G-protein-coupled receptors CXCR1 and CXCR2, but not CXCR3, filarial asparaginyl-tRNA synthetase, AsnRS, is known to be an immunodominant antigen that induces strong human immunoglobulin G3 responses and contributes to the development of chronic inflammatory disease such as lymphatic filariasis, overview; Brugia malayi [Ramirez 2006]
- ATP + L-asparagine + tRNAAsn -> AMP + diphosphate + L-asparaginyl-tRNAAsn; Thermus thermophilus, Brugia malayi, Homo sapiens, Plasmodium falciparum, Fasciola gigantica [Berthet-Colominas 1998, Kron 2003, Shiba 1998, Beaulande 1998, Crepin 2011, Yu 2011, Filisetti 2013, Kron 2012, Vanlander 2015, Rateb 2015, Simon 2015, D 2016, Vijayakumar 2018]

Substrates and products:
- ATP-diphosphate exchange; Vigna radiata var. radiata, Escherichia coli [Lea 1973, Madern 1992, Anselme 1991]
- active site and ligand binding structure and mechanism, overview; Brugia malayi, Homo sapiens [Sukuru 2006]
- acylate Phaseolus aureus tRNA with an efficiency of 68% compared to the Phaseolus aureus enzyme. The tRNA of Vicia faba and Vicia sativa appears to be completely interchangeable; Vicia faba, Vicia sativa [Lea 1973]
- acylates tRNA of Vicia faba or Vicia sativa with an efficiency of 83% compared to Phaseolus aureus tRNA; Vigna radiata var. radiata [Lea 1973]
- analysis of the molecular mechanism by molecular dynamics simulations and computational calculations using wild-type andmutant enzymes, overview; Thermus thermophilus [Lopes 2010]
- isoasparagine (with 96% of the efficiency compared to L-Asn), aspartate-3-hydroxamate (with 81% of the efficiency compared to L-Asn) and 3-cyanoalanine (with 36% of the efficiency compared to L-Asn); Vigna radiata var. radiata [Lea 1973]
- no activity with tRNAAsp; Staphylococcus aureus, Staphylococcus aureus FPR3757 [Mladenova 2014]
- the enzyme is responsible for catalyzing the specific aminoacylation of tRNAAsn with asparagine, structural basis of the water-assisted asparagine recognition by the enzyme, two water molecules play a key role in the strict recognition of asparagine and the discrimination against aspartic acid by the AsnRS, overview, binding of Asn-AMP induces a conformational change in AsnRS; Pyrococcus horikoshii [Iwasaki 2006]
- ATP + 3-cyanoalanine + tRNAAsn -> ?; Vigna radiata var. radiata [Lea 1973]
- ATP + aspartate-3-hydroxamate + tRNAAsn -> ?; Vigna radiata var. radiata [Lea 1973]
- ATP + isoasparagine + tRNAAsn -> ?; Vigna radiata var. radiata [Lea 1973]
- ATP + L-asparagine + tRNAAsn -> AMP + diphosphate + L-asparaginyl-tRNAAsn; Geobacillus stearothermophilus, Bos taurus, Vigna radiata var. radiata, Vicia faba, Vicia sativa, Thermus thermophilus, Thermus thermophilus HB8 / ATCC 27634 / DSM 579, Brugia malayi, Escherichia coli, Oryctolagus cuniculus, Cricetulus griseus, Staphylococcus aureus, Staphylococcus aureus FPR3757 [Samuelsson 1978, Walker 1983, Lea 1973, Seignovert 1996, Kron 1995, Madern 1992, Anselme 1991, Davies 1975, Yamamoto 1977, Andrulis 1978, Mladenova 2014]
- ATP + L-asparagine + tRNAAsn -> AMP + diphosphate + L-asparaginyl-tRNAAsn (AsnRS structure analysis shows binding of Mg2+-ATP in one active site and L-Asp-beta-NOH adenylate and Mg2+-diphosphate in the other active site. Active-site ordering and rearrangement during activation, overview. The AsnRSBm N-terminal extension binds tRNA, structure, overview); Brugia malayi [Crepin 2011]
- ATP + L-asparagine + tRNAAsn -> AMP + diphosphate + L-asparaginyl-tRNAAsn (calculations of substrate binding and reaction mechanism, overview); Thermus thermophilus [Lopes 2010]
- ATP + L-asparagine + tRNAAsn -> AMP + diphosphate + L-asparaginyl-tRNAAsn (substrate specificity); Thermus thermophilus [Berthet-Colominas 1998]
- ATP + L-asparagine + tRNAAsn -> AMP + diphosphate + L-asparaginyl-tRNAAsn (tRNAs from calf liver or Saccharomyces cerevisiae); Homo sapiens [Beaulande 1998]
- ATP + L-asparagine + tRNAAsn <=> AMP + diphosphate + L-asparaginyl-tRNAAsn (with the aminoacylation step E + AA + ATP = E(AA-AMP) + diphosphate, and the amidation step E(AA-AMP) + tRNA = E+AA-tRNA + AMP); Brugia malayi, Homo sapiens [Sukuru 2006]

Cofactors:
- ATP; Thermus thermophilus, Brugia malayi, Homo sapiens, Plasmodium falciparum, Staphylococcus aureus, Fasciola gigantica [Berthet-Colominas 1998, Kron 2003, Shiba 1998, Beaulande 1998, Sukuru 2006, Crepin 2011, Yu 2011, Filisetti 2013, Kron 2012, Mladenova 2014, Vanlander 2015, Rateb 2015, Simon 2015, D 2016, Vijayakumar 2018]
- ATP (a single Mg2+ bound to the ligand's alpha-phosphate); Thermus thermophilus [Lopes 2010]

Metals and ions:
- Ca2+ (stimulates tRNA esterification with 5% of the efficiency compared to Mg2+); Vigna radiata var. radiata [Lea 1973]
- Co2+ (stimulates ATP-diphosphate exchange with 17% the efficiency compared to Mg2+ and tRNA esterification with 45%); Vigna radiata var. radiata [Lea 1973]
- Mg2+; Homo sapiens [Sukuru 2006]
- Mg2+ (a single Mg2+ bound to ATP alpha-phosphate); Thermus thermophilus [Lopes 2010]
- Mg2+ (binding structure); Brugia malayi [Sukuru 2006]
- Mg2+ (required); Pyrococcus horikoshii, Brugia malayi [Iwasaki 2006, Crepin 2011]
- Mg2+ (required, optimal concentration is 20 mM in ATP-diphosphate exchange and 12 mM in tRNA esterification, Km: 5.8 mM in ATP-diphosphate exchange, 2.8 in tRNA esterification); Vigna radiata var. radiata [Lea 1973]
- Mn2+ (stimulates ATP-diphosphate exchange with 30% the efficiency compared to Mg2+ and tRNA esterification with 72% efficiency); Vigna radiata var. radiata [Lea 1973]
- Ni2+ (stimulates tRNA esterification with 15% of the efficiency compared to Mg2+); Vigna radiata var. radiata [Lea 1973]

Activators (+):
- the larger component of MW 80000-90000 requires the addition of an activator for enzyme transfer activity; Oryctolagus cuniculus [Davies 1975]
- ethanol (slight stimulation at low tRNA concentrations); Vigna radiata var. radiata [Lea 1973]

Inhibitors (-):
- no inhibition by NSC35467 at 0.2 mM; Homo sapiens [Sukuru 2006]
- 3-cyanoalanine (aminoacylation of Asn, competitive); Vigna radiata var. radiata [Lea 1973]
- 3D6 (monoclonal antibody); Brugia malayi [Kron 2008]
- 5'-O-[N-(L-asparaginyl)sulfamoyl]adenosine (a non-hydrolysable analogue of asparaginyl adenylate, i.e. Asn-SA); Pyrococcus horikoshii [Iwasaki 2006]
- adipostatin A; Brugia malayi [Rateb 2015]
- adipostatin B; Brugia malayi [Rateb 2015]
- adipostatin C; Brugia malayi [Rateb 2015]
- adipostatin D; Brugia malayi [Rateb 2015]
- Asn-S-adenylate; Brugia malayi [Kron 2008]
- asparaginyl sulfamoyl adenylate (i.e. ASNAMS, a non-hydrolyzable analogue of asparaginyl adenylate); Brugia malayi, Homo sapiens [Sukuru 2006]
- Aspartate 3-hydroxamate (Asn-dependent ATP-diphosphate exchange, competitive); Vigna radiata var. radiata [Lea 1973]
- Br- (1.2 M, 50% inhibition of ATP-diphosphate exchange); Vigna radiata var. radiata [Lea 1973]
- CH3COO- (1.3 M, 50% inhibition of ATP-diphosphate exchange); Vigna radiata var. radiata [Lea 1973]
- Cl- (2.5 M, 50% inhibition of ATP-diphosphate exchange); Vigna radiata var. radiata [Lea 1973]
- CNS- (0.4 M, 50% inhibition of ATP-diphosphate exchange); Vigna radiata var. radiata [Lea 1973]
- Cs+ (1.3 M, 50% inhibition of ATP-diphosphate exchange); Vigna radiata var. radiata [Lea 1973]
- cycloadenosine; Brugia malayi [Sukuru 2006]
- I- (0.5 M, 50% inhibition of ATP-diphosphate exchange); Vigna radiata var. radiata [Lea 1973]
- isoasparagine (aminoacylation of Asn, competitive); Vigna radiata var. radiata [Lea 1973]
- K+ (2.5 M, 50% inhibition of ATP-diphosphate exchange); Vigna radiata var. radiata [Lea 1973]
- L-aspartate-beta-hydroxamate adenylate (i.e. LBHAMP); Brugia malayi [Sukuru 2006]
- LCM01 (long side-chain derivative of variolin B); Brugia malayi, Homo sapiens [Sukuru 2006]
- LCM02 (long side-chain derivative of variolin B); Brugia malayi, Homo sapiens [Sukuru 2006]
- Li+ (0.7 M, 50% inhibition of ATP-diphosphate exchange); Vigna radiata var. radiata [Lea 1973]
- Na+ (2.0 M, 50% inhibition of ATP-diphosphate exchange); Vigna radiata var. radiata [Lea 1973]
- NH4+ (0.9 M, 50% inhibition of ATP-diphosphate exchange); Vigna radiata var. radiata [Lea 1973]
- NO3- (1.0 M, 50% inhibition of ATP-diphosphate exchange); Vigna radiata var. radiata [Lea 1973]
- NSC114691 (i.e. 8-chloro-3-(hydroxy(oxido)amino)-6-phenanthridinol); Brugia malayi, Homo sapiens [Sukuru 2006]
- NSC12156 (i.e. N1,N3-bis(4-amino-2-methyl-6-quinolinyl)-2,2-dimethylmalonamide, 47% inhibition at 0.2 mM, docking mode and binding structure, overview); Brugia malayi [Sukuru 2006]
- NSC12156 (i.e. N1,N3-bis(4-amino-2-methyl-6-quinolinyl)-2,2-dimethylmalonamide, 54% inhibition at 0.2 mM, docking mode and binding structure, overview); Homo sapiens [Sukuru 2006]
- NSC35467 (i.e. 2-(3-methyl-1 lambda5-pyridin-1-yl)-1-(2-phenanthryl)ethanone, 53% inhibition at 0.2 mM); Brugia malayi [Sukuru 2006]
- NSC363624 (i.e. 4-(3-(4-amino-6-isopropenyl-1,3,5-triazin-2-yl)phenyl)-6-isopropenyl-1,3,5-triazin-2-ylamine, 50% inhibition at 0.025 mM); Brugia malayi [Sukuru 2006]
- NSC363624 (i.e. 4-(3-(4-amino-6-isopropenyl-1,3,5-triazin-2-yl)phenyl)-6-isopropenyl-1,3,5-triazin-2-ylamine, 80% inhibition at 0.025 mM); Homo sapiens [Sukuru 2006]
- p-chloromercuribenzoate; Vigna radiata var. radiata [Lea 1973]
- rishirilide B; Homo sapiens [Sukuru 2006]
- rishirilide B (CSD code CUQZUJ, isolated from Streptomyces rishiriensis, has antithrombotic activity through selective alpha2-macroglobulin inhibition, leading to the activation of plasmin); Brugia malayi [Sukuru 2006]
- S-methyl-deoxyvariolin B (i.e. SMEVAR); Brugia malayi [Sukuru 2006]
- threo-3-Hydroxyasparagine (aminoacylation of Asn, competitive); Vigna radiata var. radiata [Lea 1973]
- tirandamycin A (selective inhibitor); Brugia malayi [Yu 2011]
- tirandamycin B (selective inhibitor); Brugia malayi [Yu 2011]
- tirandamycin E (selective inhibitor); Brugia malayi [Yu 2011]
- tirandamycin F (selective inhibitor); Brugia malayi [Yu 2011]
- tirandamycin G (selective inhibitor); Brugia malayi [Yu 2011]
- Tris (above 0.3 M); Vigna radiata var. radiata [Lea 1973]
- variolin B; Brugia malayi [Sukuru 2006]

IC50:
- 0.0017 mM for asparaginyl sulfamoyl adenylate; Homo sapiens [Sukuru 2006]
- 0.004 mM for L-aspartate-beta-hydroxamate adenylate; Brugia malayi [Sukuru 2006]
- 0.0045 mM for asparaginyl sulfamoyl adenylate; Brugia malayi [Sukuru 2006]
- 0.025 mM for NSC363624; Brugia malayi [Sukuru 2006]
- 0.03 mM for tirandamycin G (pH and temperature not specified in the publication); Brugia malayi [Yu 2011]
- 0.05 mM for NSC114691; Homo sapiens [Sukuru 2006]
- 0.065 mM for NSC114691; Brugia malayi [Sukuru 2006]
- 0.123 mM for LCM02; Brugia malayi [Sukuru 2006]
- 0.173 mM for LCM01; Brugia malayi [Sukuru 2006]
- 0.24 mM for rishirilide B; Brugia malayi [Sukuru 2006]
- 0.4 mM for human angiotensinogen; Homo sapiens [Sukuru 2006]
- 0.5 mM for LCM01 (above); Homo sapiens [Sukuru 2006]
- 1 mM for LCM02 (above); Homo sapiens [Sukuru 2006]

KM:
- binding kinetics, affinities, and thermidynamics, molecular dynamics simulations, overview; Thermus thermophilus [Lopes 2010]
- 0.00006 mM for tRNAAsn (wild-type and mutant enzyme); Cricetulus griseus [Andrulis 1978]
- 0.0004 mM for tRNAAsn (at pH 7.2 and 37°C); Staphylococcus aureus [Mladenova 2014]
- 0.002 mM for tRNAAsn (in 50 mM HEPES-NaOH, pH 7.2, 10 mM MgCl2, at 37°C); Plasmodium falciparum [Filisetti 2013]
- 0.015 mM for Asn (wild-type, 37°C, ATP-diphosphate exchange); Escherichia coli [Madern 1992]
- 0.0153 mM for Asn (wild-type, ATP-diphosphate exchange); Escherichia coli [Anselme 1991]
- 0.0225 mM for Asn (mutant Y426F, ATP-diphosphate exchange); Escherichia coli [Anselme 1991]
- 0.029 mM for Asn (wild-type, 25°C, aminoacylation); Escherichia coli [Madern 1992]
- 0.03 mM for Asn (wild-type); Cricetulus griseus [Andrulis 1978]
- 0.0306 mM for ATP (mutant Y426F, aminoacylation); Escherichia coli [Anselme 1991]
- 0.032 mM for Asn (wild-type, 37°C, aminoacylation); Escherichia coli [Madern 1992]
- 0.0323 mM for Asn (wild-type, aminoacylation); Escherichia coli [Anselme 1991]
- 0.0326 mM for Asn (mutant Y426F, aminoacylation); Escherichia coli [Anselme 1991]
- 0.0336 mM for Asn (mutant Y426S, aminoacylation); Escherichia coli [Anselme 1991]
- 0.0383 mM for Asn (mutant Y426S, ATP-diphosphate exchange); Escherichia coli [Anselme 1991]
- 0.04 mM for L-asparagine (in 50 mM HEPES-NaOH, pH 7.2, 10 mM MgCl2, at 37°C); Plasmodium falciparum [Filisetti 2013]
- 0.076 mM for ATP (ATP, , wild-type, aminoacylation); Escherichia coli [Anselme 1991]
- 0.076 mM for ATP (wild-type, 37°C, aminoacylation); Escherichia coli [Madern 1992]
- 0.09 mM for Asn (mutant P231L, 25°C, aminoacylation); Escherichia coli [Madern 1992]
- 0.094 mM for Asn (mutant P231L, 25°C, ATP-diphosphate exchange); Escherichia coli [Madern 1992]
- 0.1 mM for Asn (mutant lys65a); Cricetulus griseus [Andrulis 1978]
- 0.12 mM for Asn (tRNA esterification); Vigna radiata var. radiata [Lea 1973]
- 0.18 mM for Asn (ATP-diphosphate exchange); Vigna radiata var. radiata [Lea 1973]
- 0.245 mM for ATP (mutant Y426S, aminoacylation); Escherichia coli [Anselme 1991]
- 0.26 mM for isoasparagine (ATP-diphosphate exchange); Vigna radiata var. radiata [Lea 1973]
- 0.33 mM for Asn (mutant P231L, 37°C, aminoacylation); Escherichia coli [Madern 1992]
- 0.5 mM for ATP (ATP, , wild-type, mutant Y426F, ATP-diphosphate exchange); Escherichia coli [Anselme 1991]
- 0.5 mM for ATP (wild-type, 37°C, ATP-diphosphate exchange); Escherichia coli [Madern 1992]
- 0.74 mM for ATP (in 50 mM HEPES-NaOH, pH 7.2, 10 mM MgCl2, at 37°C); Plasmodium falciparum [Filisetti 2013]
- 0.77 mM for Asn (mutant P231L, 37°C, ATP-diphosphate exchange); Escherichia coli [Madern 1992]
- 0.78 mM for aspartate-3-hydroxamate (ATP-diphosphate exchange); Vigna radiata var. radiata [Lea 1973]
- 0.87 mM for ATP (mutant P231L, 25°C, ATP-diphosphate exchange); Escherichia coli [Madern 1992]
- 1 mM for ATP (mutant P231L, 37°C, aminoacylation); Escherichia coli [Madern 1992]
- 4 mM for ATP (mutant P231L, 37°C, ATP-diphosphate exchange); Escherichia coli [Madern 1992]
- 5.8 mM for 3-cyanoalanine (ATP-diphosphate exchange); Vigna radiata var. radiata [Lea 1973]
- 7 mM for ATP (mutant Y426S, ATP-diphosphate exchange); Escherichia coli [Anselme 1991]

kcat:
- 0.043 s-1 for tRNAAsn (at pH 7.2 and 37°C); Staphylococcus aureus [Mladenova 2014]
- 0.3 s-1 for ATP (mutant P231L, 37°C, aminoacylation); Escherichia coli [Madern 1992]
- 0.3 s-1 for ATP (mutant Y426S, aminoacylation); Escherichia coli [Anselme 1991]
- 0.5 s-1 for tRNAAsn (in 50 mM HEPES-NaOH, pH 7.2, 10 mM MgCl2, at 37°C); Plasmodium falciparum [Filisetti 2013]
- 0.7 s-1 for Asn (mutant Y426S, aminoacylation); Escherichia coli [Anselme 1991]
- 0.9 s-1 for Asn (mutant P231L, 37°C, aminoacylation); Escherichia coli [Madern 1992]
- 1 s-1 for Asn (ATP, , mutant Y426F, aminoacylation); Escherichia coli [Anselme 1991]
- 1 s-1 for Asn (mutant P231L, 37°C, ATP-diphosphate exchange); Escherichia coli [Madern 1992]
- 1.3 s-1 for ATP (Asn, , mutant Y426S, ATP-diphosphate exchange); Escherichia coli [Anselme 1991]
- 1.3 s-1 for ATP (mutant P231L, 25°C, ATP-diphosphate exchange); Escherichia coli [Madern 1992]
- 1.3 s-1 for ATP (wild-type, 37°C, aminoacylation); Escherichia coli [Madern 1992]
- 1.3 s-1 for ATP (wild-type, aminoacylation); Escherichia coli [Anselme 1991]
- 1.6 s-1 for Asn (37°C); Escherichia coli [Madern 1992]
- 1.6 s-1 for Asn (wild-type, aminoacylation); Escherichia coli [Madern 1992, Anselme 1991]
- 10.1 s-1 for ATP (in 50 mM HEPES-NaOH, pH 7.2, 10 mM MgCl2, at 37°C); Plasmodium falciparum [Filisetti 2013]
- 2 s-1 for ATP (mutant P231L, 37°C, ATP-diphosphate exchange); Escherichia coli [Madern 1992]
- 2.1 s-1 for ATP (mutant Y426S, ATP-diphosphate exchange); Escherichia coli [Anselme 1991]
- 2.2 s-1 for Asn (mutant P231L, 25°C, aminoacylation); Escherichia coli [Madern 1992]
- 2.2 s-1 for ATP (wild-type, 37°C, ATP-diphosphate exchange); Escherichia coli [Madern 1992, Anselme 1991]
- 2.3 s-1 for ATP (mutant Y426F, ATP-diphosphate exchange); Escherichia coli [Anselme 1991]
- 2.7 s-1 for Asn (mutant Y426F, , ATP-diphosphate exchange); Escherichia coli [Anselme 1991]
- 2.8 s-1 for Asn (Asn, , wild-type, ATP-diphosphate exchange); Escherichia coli [Anselme 1991]
- 2.8 s-1 for Asn (mutant Y426F, aminoacylation); Escherichia coli [Anselme 1991]
- 2.8 s-1 for Asn (wild-type, 25°C, aminoacylation); Escherichia coli [Madern 1992]
- 2.8 s-1 for Asn (wild-type, 37°C, ATP-diphosphate exchange); Escherichia coli [Madern 1992]
- 3 s-1 for Asn (mutant P231L, 25°C, ATP-diphosphate exchange); Escherichia coli [Madern 1992]
- 4.2 s-1 for L-asparagine (in 50 mM HEPES-NaOH, pH 7.2, 10 mM MgCl2, at 37°C); Plasmodium falciparum [Filisetti 2013]

kcat/KM:
- 105 mM-1 s-1 for L-asparagine (in 50 mM HEPES-NaOH, pH 7.2, 10 mM MgCl2, at 37°C); Plasmodium falciparum [Filisetti 2013]
- 110 mM-1 s-1 for tRNAAsn (at pH 7.2 and 37°C); Staphylococcus aureus [Mladenova 2014]
- 13.6 mM-1 s-1 for ATP (in 50 mM HEPES-NaOH, pH 7.2, 10 mM MgCl2, at 37°C); Plasmodium falciparum [Filisetti 2013]
- 4.2 mM-1 s-1 for tRNAAsn (in 50 mM HEPES-NaOH, pH 7.2, 10 mM MgCl2, at 37°C); Plasmodium falciparum [Filisetti 2013]

Specific activity:
- 0.113 µmol/min/mg; Geobacillus stearothermophilus [Samuelsson 1978]
- 0.287 µmol/min/mg; Vicia sativa [Lea 1973]
- 0.472 µmol/min/mg; Vicia faba [Lea 1973]
- 0.566 µmol/min/mg; Vigna radiata var. radiata [Lea 1973]

Function:
- malfunction (mutations of the mitochondrial asparaginyl-tRNA synthetase cause nonsyndromic deafness and leigh syndrome); Homo sapiens [Simon 2015]
- metabolism (asparaginyl-tRNA synthetase is a member of the class-II aminoacyl-tRNA synthetases, and is responsible for catalyzing the specific aminoacylation of tRNAAsn with asparagine); Mus musculus [Park 2009]
- physiological function (NARS is one of the important mediators of FGF2 induced survival signaling in osteoblasts through the activation of PI3K/Akt survival pathway); Mus musculus [Park 2009]
- physiological function (the enzyme induces endothelial cell proliferation, promotes chemotaxis and induces ring formation and tube formation by EA.hy926 cells. The enzyme induces vasodilation in chick embryo chorioallantoic membranes); Brugia malayi [D 2016]
- physiological function (the enzyme is a highly expressed excretory-secretory molecule which activates interleukin 8 (IL-8) receptors via extracellular domains that are different from those used by IL-8); Brugia malayi [Kron 2012]

Expression:
- engineering of aspartyladenylate, AspAMP, specificity into asparaginyl-tRNA synthetase, AsnRS, whose substrate is asparaginyl-adenylate by CPD method, that uses a polar-hydrogen energy function for protein interactions and a coulomb/accessible surface area model for solvent effects, method development, overview. Application of an all-atom energy for protein interactions and a residue-pairwise generalized Born model for solvent effects, overview. The conformations and interactions are well maintained in molecular dynamics simulations and the sequences have an inverted specificity, favoring AspAMP over AsnAMP; Thermus thermophilus [Polydorides 2011]
- up-regulated (fibroblast growth factor 2, FGF2, that functions in intracellular signaling in bone development, induces the enzyme in MC3T3-E1 preosteoblast cells more than 900fold, the overexpression of NARS significantly increases the proliferation of both the MC3T3-E1 and the primary mouse calvarial cells, overview); Mus musculus [Park 2009]

References:
[Samuelsson 1978] Samuelsson, T.; Lundvik, L. Purification and some properties of asparagine, lysine, serine, and valine:tRNA ligases from Bacillus stearothermophilus (1978), J. Biol. Chem., 253, 7033-7039.
[Walker 1983] Walker, E.J.; Treacy, G.B.; Jeffrey, P.D. Molecular weights of mitochondrial and cytoplasmic aminoacyl-tRNA synthetases of beef liver and their complexes (1983), Biochemistry, 22, 1934-1941.
[Lea 1973] Lea, P.J.; Fowden, L. Amino acid substrate specificity of asparaginyl-, aspartyl- and glutaminyl-tRNA synthetase isolated from higher plants (1973), Phytochemistry, 12, 1903-1916.
[Seignovert 1996] Seignovert, L.; Härtlein, M.; Leberman, R. Asparaginyl-tRNA synthetase from Thermus thermophilus HB8. Sequence of the gene and crystallization of the enzyme expressed in Escherichia coli (1996), Eur. J. Biochem., 239, 501-508.
[Kron 1995] Kron, M.; Marquard, K.; Härtlein, M.; Price, S.; Leberman, R. An immunodominant antigen of Brugia malayi is an asparaginyl-tRNA synthetase (1995), FEBS Lett., 374, 122-124.
[Madern 1992] Madern, D.; Anselme, J.; Härtlein, M. Asparaginyl-tRNA synthetase from the Escherichia coli temperature-sensitive strain HO202. A proline replacement in motif 2 is responsible for a large increase in Km for asparagine and ATP (1992), FEBS Lett., 299, 85-89.
[Anselme 1991] Anselme, J.; Härtlein, M. Tyr-426 of the Escherichia coli asparaginyl-tRNA synthetase, an amino acid in a C-terminal conserved motif, is involved in ATP binding (1991), FEBS Lett., 280, 163-166.
[Davies 1975] Davies, M.R.; Marshall, R.D. Enhancement of the activity of asparaginyl-tRNA synthetase by an activator from rabbit liver (1975), Biochim. Biophys. Acta, 390, 94-104.
[Yamamoto 1977] Yamamoto, M.; Nomura, M.; Ohsawa, H.; Maruo, B. Identification of a temperature-sensitive asparaginyl-transfer ribonucleic acid synthetase mutant of Escherichia coli (1977), J. Bacteriol., 132, 127-131.
[Andrulis 1978] Andrulis, I.L.; Chiang, C.S.; Arfin, S.M.; Miner, T.A.; Hatfield, G.W. Biochemical characterization of a mutant asparaginyl-tRNA synthetase from Chinese hamster ovary cells (1978), J. Biol. Chem., 253, 58-62.
[Berthet-Colominas 1998] Berthet-Colominas, C.; Seignovert, L.; Hartlein, M.; Grotli, M.; Cusack, S.; Leberman, R. The crystal structure of asparaginyl-tRNA synthetase from Thermus thermophilus and its complexes with ATP and asparaginyl-adenylate: the mechanism of discrimination between asparagine and aspartic acid (1998), EMBO J., 17, 2947-2960.
[Kron 2003] Kron, M.; Petridis, M.; Milev, Y.; Leykam, J.; Hartlein, M. Expression, localization and alternative function of cytoplasmic asparaginyl-tRNA synthetase in Brugia malayi (2003), Mol. Biochem. Parasitol., 129, 33-39.
[Shiba 1998] Shiba, K.; Motegi, H.; Yoshida, M.; Noda, T. Human asparaginyl-tRNA synthetase: molecular cloning and the inference of the evolutionary history of Asx-tRNA synthetase family (1998), Nucleic Acids Res., 26, 5045-5051.
[Beaulande 1998] Beaulande, M.; Tarbouriech, N.; Hartlein, M. Human cytosolic asparaginyl-tRNA synthetase: cDNA sequence, functional expression in Escherichia coli and characterization as human autoantigen (1998), Nucleic Acids Res., 26, 521-524.
[Sukuru 2006] Sukuru, S.C.; Crepin, T.; Milev, Y.; Marsh, L.C.; Hill, J.B.; Anderson, R.J.; Morris, J.C.; Rohatgi, A.; O'Mahony, G.; Groetli, M.; Danel, F.; Page, M.G.; Haertlein, M.; Cusack, S.; Kron, M.A.; Kuhn, L.A. Discovering new classes of Brugia malayi asparaginyl-tRNA synthetase inhibitors and relating specificity to conformational change (2006), J. Comput. Aided Mol. Des., 20, 159-178.
[Ramirez 2006] Ramirez, B.L.; Howard, O.M.; Dong, H.F.; Edamatsu, T.; Gao, P.; Hartlein, M.; Kron, M. Brugia malayi asparaginyl-transfer RNA synthetase induces chemotaxis of human leukocytes and activates G-protein-coupled receptors CXCR1 and CXCR2 (2006), J. Infect. Dis., 193, 1164-1171.
[Iwasaki 2006] Iwasaki, W.; Sekine, S.; Kuroishi, C.; Kuramitsu, S.; Shirouzu, M.; Yokoyama, S. Structural basis of the water-assisted asparagine recognition by asparaginyl-tRNA synthetase (2006), J. Mol. Biol., 360, 329-342.
[Kron 2008] Kron, M.A.; Cichanowicz, S.; Hendrick, A.; Liu, A.; Leykam, J.; Kuhn, L.A. Using structural analysis to generate parasite-selective monoclonal antibodies (2008), Protein Sci., 17, 983-989.
[Park 2009] Park, S.J.; Kim, S.H.; Choi, H.S.; Rhee, Y.; Lim, S.K. Fibroblast growth factor 2-induced cytoplasmic asparaginyl-tRNA synthetase promotes survival of osteoblasts by regulating anti-apoptotic PI3K/Akt signaling (2009), Bone, 45, 994-1003.
[Lopes 2010] Lopes, A.; Schmidt Am Busch, M.; Simonson, T. Computational design of protein-ligand binding: modifying the specificity of asparaginyl-tRNA synthetase (2010), J. Comput. Chem., 31, 1273-1286.
[Crepin 2011] Crepin, T.; Peterson, F.; Haertlein, M.; Jensen, D.; Wang, C.; Cusack, S.; Kron, M. A hybrid structural model of the complete Brugia malayi cytoplasmic asparaginyl-tRNA synthetase (2011), J. Mol. Biol., 405, 1056-1069.
[Yu 2011] Yu, Z.; Vodanovic-Jankovic, S.; Ledeboer, N.; Huang, S.X.; Rajski, S.R.; Kron, M.; Shen, B. Tirandamycins from Streptomyces sp. 17944 inhibiting the parasite Brugia malayi asparagine tRNA synthetase (2011), Org. Lett., 13, 2034-2037.
[Polydorides 2011] Polydorides, S.; Amara, N.; Aubard, C.; Plateau, P.; Simonson, T.; Archontis, G. Computational protein design with a generalized born solvent model: application to asparaginyl-tRNA synthetase (2011), Proteins, 79, 3448-3468.
[Filisetti 2013] Filisetti, D.; Theobald-Dietrich, A.; Mahmoudi, N.; Rudinger-Thirion, J.; Candolfi, E.; Frugier, M. Aminoacylation of Plasmodium falciparum tRNAAsn and insights in the synthesis of asparagine repeats (2013), J. Biol. Chem., 288, 36361-36371.
[Blaise 2011] Blaise, M.; Frechin, M.; Olieric, V.; Charron, C.; Sauter, C.; Lorber, B.; Roy, H.; Kern, D. Crystal structure of the archaeal asparagine synthetase: interrelation with aspartyl-tRNA and asparaginyl-tRNA synthetases (2011), J. Mol. Biol., 412, 437-452.
[Kron 2012] Kron, M.A.; Wang, C.; Vodanovic-Jankovic, S.; Howard, O.M.; Kuhn, L.A. Interleukin-8-like activity in a filarial asparaginyl-tRNA synthetase (2012), Mol. Biochem. Parasitol., 185, 66-69.
[Mladenova 2014] Mladenova, S.R.; Stein, K.R.; Bartlett, L.; Sheppard, K. Relaxed tRNA specificity of the Staphylococcus aureus aspartyl-tRNA synthetase enables RNA-dependent asparagine biosynthesis (2014), FEBS Lett., 588, 1808-1812 .
[Vanlander 2015] Vanlander, A.V.; Menten, B.; Smet, J.; De Meirleir, L.; Sante, T.; De Paepe, B.; Seneca, S.; Pearce, S.F.; Powell, C.A.; Vergult, S.; Michotte, A.; De Latter, E.; Vantomme, L.; Minczuk, M.; Van Coster, R. Two siblings with homozygous pathogenic splice-site variant in mitochondrial asparaginyl-tRNA synthetase (NARS2) (2015), Hum. Mutat., 36, 222-231 .
[Rateb 2015] Rateb, M.; Yang, D.; Vodanovic-Jankovic, S.; Yu, Z.; Kron, M.; Shen, B. Adipostatins A-D from Streptomyces sp. 4875 inhibiting Brugia malayi asparaginyl-tRNA synthetase and killing adult Brugia malayi parasites (2015), J. Antibiot., 68, 540-542 .
[Simon 2015] Simon, M.; Richard, E.M.; Wang, X.; Shahzad, M.; Huang, V.H.; Qaiser, T.A.; Potluri, P.; Mahl, S.E.; Davila, A.; Nazli, S.; Hancock, S.; Yu, M.; Gargus, J.; Chang, R.; Al-Sheqaih, N.; Newman, W.G.; Abdenur, J.; Starr, A.; Hegde, R.; Dorn, T.; Busch, A.; Park, E.; Wu, J.; Schwenzer, H.; Flierl, A.; Florentz, C. Mutations of human NARS2, encoding the mitochondrial asparaginyl-tRNA synthetase, cause nonsyndromic deafness and Leigh syndrome (2015), PLoS Genet., 11, e1005097 .
[D 2016] D, J.J.; Dhanraj, M.; Solaiappan, S.; Sivanesan, S.; Kron, M.; Dhanasekaran, A. Brugia malayi asparaginyl-tRNA synthetase stimulates endothelial cell proliferation, vasodilation and angiogenesis (2016), PLoS ONE, 11, e0146132 .
[Suzuki 2015] Suzuki, T.; Nakamura, A.; Kato, K.; Söll, D.; Tanaka, I.; Sheppard, K.; Yao, M. Structure of the Pseudomonas aeruginosa transamidosome reveals unique aspects of bacterial tRNA-dependent asparagine biosynthesis (2015), Proc. Natl. Acad. Sci. USA, 112, 382-387 .
[Vijayakumar 2018] Vijayakumar, R.; Tripathi, T. Soluble expression and purification of a full-length asparaginyl tRNA synthetase from Fasciola gigantica (2018), Protein Expr. Purif., 143, 9-13 .